MNXR186620: glucuronan lyase

Reaction: a 4-deoxy-alpha-L-threo-hex-4-enopyranuronoside (MNXM16878) = H2O (WATER)
Not balanced or not checked.
EC numbers: 4.2.2.14 (glucuronan lyase)

The same reaction in each source database:
- ModelSEED rxn45980: H2O = CPD-12985
